MNXR113897: reaction in the MetaNetX namespace

Reaction: terpendole B = 3-Deoxo-4b-deoxypaxilline
Not balanced or not checked.

The same reaction in each source database:
- KEGG R10570: 12-Demethyl-11,12-dehydropaspaline <=> Terpendole B
- ModelSEED rxn40328: 12-Demethyl-11,12-dehydropaspaline = Terpendole B
